Pathway: L-isoleucine biosynthesis
Organism: Neisseria meningitidis serogroup A / serotype 4A (strain DSM 15465 / Z2491)

Class: Amino-acid biosynthesis

Sub-pathway: L-isoleucine from 2-oxobutanoate
Step 2 of 4: Ketol-acid reductoisomerase (NADP(+)), gene ilvC (NMA1763), UniProt Q9JTI3, EC 1.1.1.86
  (2R)-2,3-dihydroxy-3-methylbutanoate + NADP(+) = (2S)-2-acetolactate + NADPH + H(+) [RHEA:22068]
  (2R,3R)-2,3-dihydroxy-3-methylpentanoate + NADP(+) = (S)-2-ethyl-2-hydroxy-3-oxobutanoate + NADPH + H(+) [RHEA:13493]
  Cofactors: Mg(2+)
  Evidence for the pathway: by sequence model
Step 3 of 4: Dihydroxy-acid dehydratase, gene ilvD (NMA1361), UniProt Q9JUE0, EC 4.2.1.9
  (2R)-2,3-dihydroxy-3-methylbutanoate => 3-methyl-2-oxobutanoate + H2O [RHEA:24809]
  (2R,3R)-2,3-dihydroxy-3-methylpentanoate => (S)-3-methyl-2-oxopentanoate + H2O [RHEA:27694]
  Cofactors: [2Fe-2S] cluster, Mg(2+)
  Evidence for the pathway: by sequence model
